2-n-Propyl-4-pentenoic acid
KEGG compound C16648
Also called: 4-En-valproic acid; 4-Ene-VPA

Properties:
  Formula: C8H14O2
  Exact mass: 142.0994
  Mol weight: 142.20

Reactions:
  Valproic acid <=> 2-n-Propyl-4-pentenoic acid (R08324, EC 1.14.14.-)
  2-n-Propyl-4-pentenoic acid <=> 2-Propyl-2,4-pentadienoic acid (R08329)

Pathways:
  Drug metabolism - cytochrome P450 (map00982)

Classification:
  Lipids > FA  Fatty acyls > FA01 Fatty Acids and Conjugates > FA0102 Branched fatty acids

Cross-references:
  CAS: 1575-72-0
  PubChem: 51090972
  LIPIDMAPS: LMFA01030982
  NIKKAJI: J362.530C
